Thermodynamics of the reactions of carbamate kinase (EC 2.7.2.2), NIST TECRDB

ATP(aq) + ammonium carbamate(aq) = ADP(aq) + carbamoyl phosphate(aq)
  Jones M.E.; Lipmann F.; Proc. Natl. Acad. Sci. USA; 46 1194 (1960). Method: chemical analysis. Buffer: Tris.
  - K' 0.042, T 283.15 K, pH 9.4, rating C
ATP(aq) + ammonium carbamate(aq) = ADP(aq) + carbamoyl phosphate(aq)
  Marshall M.; Cohen P.P.; J. Biol. Chem.; 241 4197 (1966). Method: radioactivity. Buffer: bicarbonate.
  - K' 0.027, T 298.15 K, pH 8.14, rating B